Reactions and enzymes of one metabolic pathway
1. 3 malonyl-CoA + 4-coumaroyl-CoA = 4 CoA + trans-resveratrol + 4 CO2
   enzyme: pinosylvin synthase (EC 2.3.1.146); trihydroxystilbene synthase (EC 2.3.1.95)
   note: multi-step reaction; natural substrates, multi-step reaction
   ids: KEGG R01614; MetaCyc RXN-87; BRENDA BR44098
2. 2 malonyl-CoA + 4-coumaroyl-CoA = 3 CoA + 4-hydroxy-6-[(E)-2-(4-hydroxyphenyl)ethenyl]-2H-pyran-2-one + 2 CO2
   enzyme: 2,3',4,6-tetrahydroxybenzophenone synthase (EC 2.3.1.151); benzalacetone synthase (EC 2.3.1.212);  (EC 2.3.1.M47)
   note: natural substrates
   ids: MetaCyc RXN-7575; BRENDA BS419941
3. H+ + (E)-4-coumaroyl-CoA + H2O + malonyl-CoA = coenzyme A + CO2 + 4-coumaroyltriacetate
   enzyme:  (EC 2.3.1)
   note: natural substrates
   ids: MetaCyc RXN-7577
4. 4-coumaroyltriacetate = 4-coumaroyltriacetate lactone + H2O
   enzyme: no enzyme assigned
   note: natural substrates
   ids: MetaCyc RXN-7578
Gene names in square brackets are Swiss-Prot proteins with that EC number.

Pathway: resveratrol biosynthesis (MetaCyc pathway; reactions matched in BKMS-react)